RHEA:59296: an N-acylglycine + 2 L-ascorbate + O2 = an N-acyl-(2S)-hydroxyglycine + 2 monodehydro-L-ascorbate radical + H2O

Left side:
- an N-acylglycine [N-acylglycinate]: CHEBI:57670; formula C3H3NO3R, charge -1; SMILES [1*]C(=O)NCC(=O)[O-]
- O2 [dioxygen]: CHEBI:15379; formula O2, charge 0; SMILES O=O
- 2 x L-ascorbate: CHEBI:38290; formula C6H7O6, charge -1; SMILES O=C1O[C@H]([C@@H](O)CO)C([O-])=C1O
Right side:
- an N-acyl-(2S)-hydroxyglycine [N-acyl-(2S)-hydroxyglycinate]: CHEBI:142687; formula C3H3NO4R, charge -1; SMILES *C(=O)N[C@@H](O)C(=O)[O-]
- H2O [water]: CHEBI:15377; formula H2O, charge 0; SMILES O
- 2 x monodehydro-L-ascorbate radical [monodehydro-L-ascorbate(1−)]: CHEBI:59513; formula C6H6O6, charge -1; SMILES [O]C1=C([O-])C(=O)O[C@@H]1[C@@H](O)CO
Reaction SMILES (left to right): [1*]C(=O)NCC(=O)[O-].[H][C@]1([C@@H](O)CO)OC(=O)C(O)=C1[O-].[H][C@]1([C@@H](O)CO)OC(=O)C(O)=C1[O-].O=O>>*C(=O)N[C@@H](O)C(=O)[O-].[H][C@]1([C@@H](O)CO)OC(=O)C([O-])=C1[O].[H][C@]1([C@@H](O)CO)OC(=O)C([O-])=C1[O].[H]O[H]
Status: approved, chemically balanced.
General form of 6 reaction(s):
- N-dodecanoylglycine + 2 L-ascorbate + O2 = N-dodecanoyl-(2S)-hydroxyglycine + 2 monodehydro-L-ascorbate radical + H2O (RHEA:58540)
- N-tetradecanoylglycine + 2 L-ascorbate + O2 = N-tetradecanoyl-(2S)-hydroxyglycine + 2 monodehydro-L-ascorbate radical + H2O (RHEA:58544)
- N-(9Z,12Z,15Z)-octadecatrienoylglycine + 2 L-ascorbate + O2 = N-(9Z,12Z,15Z)-octadecatrienoyl-(2S)-hydroxyglycine + 2 monodehydro-L-ascorbate radical + H2O (RHEA:58548)
- N-(9Z-octadecenoyl)glycine + 2 L-ascorbate + O2 = N-(9Z-octadecenoyl)-(2S)-hydroxyglycine + 2 monodehydro-L-ascorbate radical + H2O (RHEA:58600)
- N-decanoylglycine + 2 L-ascorbate + O2 = N-decanoyl-(2S)-hydroxyglycine + 2 monodehydro-L-ascorbate radical + H2O (RHEA:58608)
- N-octanoylglycine + 2 L-ascorbate + O2 = N-octanoyl-(2S)-hydroxyglycine + 2 monodehydro-L-ascorbate radical + H2O (RHEA:58612)

Literature: PMID:10079066
